Pathway figure: PD-L1 in the immune dysfunction that mediates hypoxia-induced multiple organ injury
Paper: The role of PD-L1 in the immune dysfunction that mediates hypoxia-induced multiple organ injury. Yang Sun, et al. Cell Commun Signal. 2021;19:76. PMC8276205, F3
Possible Homo sapiens genes, matched automatically to the figure's text: MTOR, PLCG1, ZAP70, STAT3, FOXP3

Caption: Overexpression of PD-L1 in hypoxic cells and the mechanism of the PD-1/PD-L1 signalling pathway. Hypoxia can contribute both directly and indirectly to the upregulation of transcription factors, including HIF-1α, NF-κB, and STAT3, which act on the promoter of PD-L1 to regulate its expression. At the same time, the cytokines released by hypoxic cells or immune cells can stimulate the expression of PD-L1. In hypoxic cells, extracellular vesicles transporting PD-L1 on their surface are released. Mechanistically, the PD-1–PD-L1 complex modulates immune dysfunction by binding to TCRs and momentarily associating with the phosphatase SHP2. This results in the dephosphorylation of proximal TCR signalling molecules, such as ZAP70, and the decreased phosphorylation of TCR downstream signalling molecules like PLCγ1 and PKCtheta, similar to the role that inhibition of the PI3K/Akt pathway plays in these processes. Therefore, PD-1–PD-L1 binding affects the activation, proliferation, differentiation, metabolism, and IL-2 production of T cells. Furthermore, the PD-1/PD-L1 pathway promotes differentiation and development, sustaining the function of regulatory T cells by enhancing Foxp3 expression, inhibiting the Akt/mTOR signalling pathway, and attenuating the phosphorylation of ERK2. And the activation of Tregs participate in the PD-1–PD-L1 axis-mediated NK cells dysfunction. Abbreviations: PD-L1 programmed death-ligand 1, PD-1 programmed cell death protein 1, HIF-1α hypoxia-inducible factor 1 alpha, NF-κB nuclear factor kappa B, STAT3 signal transducer and activation of transcription-3, TCR T cell receptor, SHP2 Src homology 2 domain-containing tyrosine phosphatase 2, ZAP70 zeta chain of T cell receptor-associated protein kinase 70, PLCγ1 phospholipase C gamma 1, PKCtheta protein kinase C theta, PI3K phosphoinositide 3-kinase, AKT protein kinase B, IL-2 interleukin 2, mTOR mechanistic target of rapamycin, ERK2 extracellular signal-regulated kinase 2, Treg regulatory T
